COL22A1: pathway-derived functional interactions
Reactome functional interaction network. Organism: Homo sapiens.

COL22A1 is acted on by [catalysis] CRTAP, P3H1, PPIB.
COL22A1 is functionally linked, without direction, to [same complex, shared input] SERPINH1.